# Lrp6-Pth-Pth1r complex
Organism: Rattus norvegicus
Source: CORUM 5.0

Subunits:
1. Lrp6
2. Pth
3. Pth1r